A KEGG ortholog group

Pathways
Two-component system (map02020)
Quorum sensing (map02024)

Functional classification
KEGG Orthology (KO) > Brite Hierarchies > Protein families: signaling and cellular processes > Two-component system
Two-component system > OmpR family > NisK-NisR (lantibiotic biosynthesis)

Name of this ortholog: two-component system, OmpR family, lantibiotic biosynthesis response regulator NisR/SpaR
KEGG ortholog K20488
Symbol: nisR, spaR

Cross-references
COG: COG0745 COG0784
GO: 0000156

References
Engelke G et al. Regulation of nisin biosynthesis and immunity in Lactococcus lactis 6F3. Appl Environ Microbiol 60:814-25 (1994) PMID:8161176
